Organism: Homo sapiens
Source: miRTarBase
Content: experimentally tested microRNA to target interactions; genes are those of the organism named

Weak evidence from HITS-CLIP, PMID 19536157 (5):
ARMH4, EPGN, PAX6, RAB31, ZNF507

Weak evidence from HITS-CLIP, PMID 23313552 (1):
NAIF1

Weak evidence from HITS-CLIP, PMID 23824327 (4):
- OR51G1 (olfactory receptor family 51 subfamily G member 1)
- SPC24 (SPC24 component of NDC80 kinetochore complex)
- AGO4 (argonaute RISC component 4)
- WDR77 (WD repeat domain 77)

Weak evidence from PAR-CLIP, PMID 20371350 (3):
TM9SF3, PHAX, ANP32E

Weak evidence from PAR-CLIP, PMID 21572407 (8):
CLIP1 DYRK2 GDF11 RSRC1 SIGLEC14 SNX5 TBL1XR1 TSPAN14

Weak evidence from PAR-CLIP, PMID 22012620 (2):
- ARHGEF17 (Rho guanine nucleotide exchange factor 17)
- ICMT (isoprenylcysteine carboxyl methyltransferase)

Weak evidence from PAR-CLIP, PMID 22100165 (3):
- BICC1 (BicC family RNA binding protein 1)
- H2AJ (H2A.J histone)
- NUCKS1 (nuclear casein kinase and cyclin dependent kinase substrate 1)

Weak evidence from PAR-CLIP, PMID 23446348 (5):
GOLGA8B, GOLGA8IP, GOLGA8J, NRF1, WBP2

Weak evidence from PAR-CLIP, PMID 23592263 (6):
GNPNAT1, PTGES2, SPRED1, GOLGA8A, ZNF24, DDX6

Weak evidence from PAR-CLIP, PMID 24398324 (1):
SEMA4C

Weak evidence from PAR-CLIP, PMID 26701625 (2):
- CSTPP1 (centriolar satellite-associated tubulin polyglutamylase complex regulator 1)
- VASH1 (vasohibin 1)

Weak evidence from PAR-CLIP, PMID 27292025 (1):
PRRC2C

microRNA: hsa-miR-6834-3p
